VPS5 (SGD:S000005595)
GO-CAM causal activity model. Organism: Saccharomyces cerevisiae S288C.

Annotated activities:
- VPS5 acts in protein retention in Golgi apparatus [PMID 8649377]
- VPS5 acts in retrograde transport, endosome to Golgi [PMID 9700157]
- VPS5 has phosphatidylinositol-3-phosphate binding [PMID 11557775]
Other statements:
- VPS5 (contributes to cargo adaptor activity (input VPS17; input VPS35; input VPS29)) [PMID 9700157]
- VPS5 (contributes to cargo adaptor activity) [PMID 9700157]
- VPS5 (located in cytosol) [PMID 9175702]
- VPS5 (located in endosome) [PMID 9175702]
- VPS5 (part of retromer complex) [PMID 9700157]
- VPS5 (part of retromer, tubulation complex) [PMID 9700157]